Leuprolide
Cavia porcellus, Comparative Toxicogenomics Database, MeSH D016729

Leuprolide results in increased expression of protein:
- FCGR2B (PMID 10075867)
